Automatic matches of the figure's words to Homo sapiens gene names (unchecked): KHK, ACLY, ACSS2, MTTP, EIF2AK3, ATF6, ERN1, XBP1

Caption: Intrahepatic network and metabolic signaling in NAFLD. The most important reason for the alteration of the metabolic signaling network in the liver is the abnormalities in the hepatic lipid synthesis pathway and/or lipid metabolism pathway, which leads to the abnormal accumulation of intrahepatic lipids, the generation of large amounts of lipotoxic substances in the liver, affects multiple metabolic pathways, disrupts the mitochondrial homeostasis, inhibits the clearance of lipid autophagy, and promotes the ER stress. DNL, Lipid de novo synthesis; GLUT 2, Glucose transporter 2; TCA, The tricarboxylic acid; KHK-C/A, Ketohexose kinase - C/A; ACLY, ATP citrate lyase; Acetyl-CoA, Acetyl-coenzyme a; CPT1α, Carnitine palmitoyltransferase 1a; ACSS2, Acetyl-CoA synthetase 2; ChREBP, Carbohydrate-responsive element-binding proteins; LDs, lipid droplets; VLDLs, Very low-density lipoproteins; MTTP, Microsomal TAG transport protein; APOB, Apolipoprotein B; FFAs, Free fatty acids; PLIN, Perilipin; LC3, Light chain 3; UPR, Unfolded protein response; EIF2AK3(PERK), Eukaryotic translation initiation factor 2 alpha kinase 3; ATF 6, Activated transcription factor 6; ERN1(IRE1), ER to nucleus signaling 1; NFKB, Nuclear factor kappa B; XBP1s, X-box binding proteins 1; ROS, Reactive oxygen species (Drawing by Adobe Illustrator 2020)
Paper: Inter-organ metabolic interaction networks in non-alcoholic fatty liver disease. Yu-Hong Fan, et al. Front Endocrinol (Lausanne). 2024;15(NA). PMC11754069, F1
Pathway figure: Intrahepatic network and metabolic signaling in NAFLD
